Organism: Homo sapiens
Source: HPMR, subsubclass

Members (4):
- FFAR1, FFAR2, FFAR3, FFAR4

Category: Fatty acid